A KEGG ortholog group

Reactions catalysed:
  Cyclohexane-1-carboxylate + 2 Reduced ferredoxin + Oxygen + 2 H+ <=> trans-4-Hydroxycyclohexanecarboxylate + 2 Oxidized ferredoxin + H2O (R13327)

Pathways:
  Benzoate degradation (map00362)
  Microbial metabolism in diverse environments (map01120)

This ortholog is ferredoxin, 2Fe-2S.
KEGG ortholog K04755
Symbol: fdx

Genes in model organisms:
  Escherichia coli K-12 MG1655: fdx
  Pseudomonas aeruginosa PAO1: fdx2

Cross-references:
  COG: COG0633

References:
  Chen Q et al. Novel three-component Rieske non-heme iron oxygenase system catalyzing the N-dealkylation of chloroacetanilide herbicides in sphingomonads DC-6 and DC-2. Appl Environ Microbiol 80:5078-85 (2014) doi:10.1128/AEM.00659-14
